Biosynthesis of acu-dioxomorpholine B, acu-dioxomorpholine A in Aspergillus aculeatus ATCC 16872

Organism: Aspergillus aculeatus ATCC 16872 (NCBI taxon 690307)
Biosynthetic class: NRPS, Type I
Locus: KV878985.1, positions 92151-104699. Evidence linking the locus to the compound: Heterologous expression
Annotation: completeness unknown, quality questionable.

Compounds
- acu-dioxomorpholine B: SMILES C=CC(C)(C)[C@]12C[C@@H]3C(=O)O[C@H](CC4=CC=CC=C4)C(=O)N3[C@H]1N(C)C1=CC=CC=C12; database ids npatlas:NPA032821
- acu-dioxomorpholine A: SMILES [H][C@]12NC3=CC=CC=C3[C@@]1(C(C)(C)C=C)CC4C2C([C@@H](CC5=CC=CC=C5)OC4=O)=O

Assembly line
Modules named Unk have no recorded position, so they may be out of order or listed twice.
Module Unk01 on ASPACDRAFT_46595 (NRPS type1): adenylation selecting tryptophan [Structure-based inference [PMID 29631395]]
Module Unk02 on ASPACDRAFT_46595 (NRPS type1): adenylation selecting D-phenyllactic acid [Structure-based inference [PMID 29631395]]

Genes, in cluster order
- ASPACDRAFT_46595 (OJJ96433.1): hypothetical protein. predicted role: biosynthetic; domain order AMP-binding - Condensation_DCL - AMP-binding - PCP - Condensation_LCL
- ASPACDRAFT_46596 (OJJ96434.1): hypothetical protein. predicted role: biosynthetic, additional
- ASPACDRAFT_1890851 (OJJ96435.1): hypothetical protein. predicted role: biosynthetic; domains dmat

References: PMID 29631395